GCR1 (SGD:S000005996)
Organism: Saccharomyces cerevisiae S288C
Type: Gene Ontology causal activity model

Annotated activities:
- GCR1 has DNA-binding transcription activator activity, RNA polymerase II-specific [mutant phenotype: PMID 9271107]
- GCR1 has RNA polymerase II cis-regulatory region sequence-specific DNA binding [direct assay: PMID 9271107]
- GCR1 acts in positive regulation of transcription by RNA polymerase II [mutant phenotype: PMID 15789351]
- GCR1 acts in nucleosome organization [mutant phenotype: PMID 2854200]
- GCR1 acts in positive regulation of transcription from a mobile element promoter [mutant phenotype: PMID 9271107]
- GCR1 acts in negative regulation of transcription by RNA polymerase II (happens during cellular response to glucose stimulus) [mutant phenotype: PMID 12655409]
- GCR1 acts in positive regulation of ribosomal protein gene transcription by RNA polymerase II [mutant phenotype: PMID 11333224]
- GCR1 acts in positive regulation of transcription by RNA polymerase II (part of regulation of glycolytic process) [mutant phenotype: PMID 3547083]
Other statements:
- GCR1 (located in nuclear envelope) [direct assay: PMID 15817685]